Organism: Homo sapiens

Receptors in cell-cell communication lists:
1. CLEC2D (C-type lectin domain family 2 member D): listed by CellPhoneDB v5, Cellinker (via LIANA), ConnectomeDB2025, LRdb, connectomeDB2020; most lists have ligand and receptor the other way round; ligand-receptor; plasma membrane ligand; PMID 24223577, 26829983

Ligand: KLRB1
Protein name: Killer cell lectin-like receptor subfamily B member 1